A drug

[Properties]
Component: (Phentermine hydrochloride | Phentermine), Topiramate

[Efficacy]
Antiobesity

[Metabolism]
Enzyme: CYP3A4

[Class]
Metabolizing enzyme substrate
DG01633  CYP3A/CYP3A4 substrate
DG02913  CYP3A4 substrate

This drug is Phentermine and topiramate.
KEGG drug D11710
Also called: Qsymia (TN)

[Classification]
Anatomical Therapeutic Chemical (ATC) classification > A ALIMENTARY TRACT AND METABOLISM > A08 ANTIOBESITY PREPARATIONS, EXCL. DIET PRODUCTS > A08A ANTIOBESITY PREPARATIONS, EXCL. DIET PRODUCTS > A08AA Centrally acting antiobesity products > A08AA51 Phentermine and topiramate
USP drug classification > Anti-Obesity Agents > Phentermine Hydrochloride/ Topiramate
Drug groups > Metabolizing enzyme substrate > DG01633  CYP3A/CYP3A4 substrate > DG02913  CYP3A4 substrate
Drug metabolizing enzymes and transporters [br08309.html] > Drug metabolizing enzymes

[Comment]
Phentermine is metabolized by CYP3A4.
ATC code: A08AA51
Product: D11710<US>

[Cross-references]
CAS: 960078-81-3
PubChem: 405226576
